# AQP3
Class: ion channel
Family: Aquaporins
Genes: human AQP3; mouse Aqp3; rat Aqp3

Ligands:
1. Audien (inhibitor; pIC50 4.8; human; PMID 22624030)
2. Auphen (inhibitor; pIC50 6.1; human; PMID 22624030)
3. Hg2+ (inhibitor, non-selective; human)